MNXR161868: Phospholipid: diacylglycerol acyltransferase (16:0/20:4(5Z,8Z,11Z,14Z)/16:0)

Reaction: 1,2-Diacyl-sn-glycerol(16:0/20:4(5Z,8Z,11Z,14Z)) + Phosphatidylcholine(14:0/16:0) = 1-14:0-2-lysophosphatidylcholine + Triacylglycerol (16:0/20:4(5Z,8Z,11Z,14Z)/16:0)
Not balanced or not checked.

The same reaction in each source database:
- BiGG PLDAGAT_PALM_ARA_PALM_PC_1_c (Phospholipid: diacylglycerol acyltransferase (16:0/20:4(5Z,8Z,11Z,14Z)/16:0)): 1-14:0-2-lysophosphatidylcholine + Triacylglycerol (16:0/20:4(5Z,8Z,11Z,14Z)/16:0) = Phosphatidylcholine(14:0/16:0) + 1,2-Diacyl-sn-glycerol(16:0/20:4(5Z,8Z,11Z,14Z))
